Endonuclease 4 (nfo, b2159, UniProt P0A6C1)

Organism: Escherichia coli K-12 MG1655
EC: 3.1.21.2
General function: nucleic acid phosphodiester bond hydrolysis
Specific function: Endonuclease IV plays a role in DNA repair. It cleaves phosphodiester bonds at apurinic or apyrimidinic sites (AP sites) to produce new 5'-ends that are base-free deoxyribose 5-phosphate residues. It preferentially attacks modified AP sites created by bleomycin and neocarzinostatin.

Gene Ontology:
Function: base-excision repair; deoxyribonuclease IV (phage-T4-induced) activity; DNA binding; DNA-(apurinic or apyrimidinic site) lyase activity; endonuclease activity; non-recombinational repair; nucleic acid phosphodiester bond hydrolysis; phosphoric diester hydrolase activity; zinc ion binding